MLEC: pathway-derived functional interactions
Reactome functional interaction network. Organism: Homo sapiens.

MLEC is acted on by [catalysis] GANAB, PRKCSH.